CHF 5022
Homo sapiens, Comparative Toxicogenomics Database, MeSH C522245

CHF 5022 results in decreased expression of mRNA:
- KLF10, KTN1 (PMID 17292621)

CHF 5022 results in decreased secretion of protein:
- APP (PMID 17292621)
